Oxylipin biosynthesis in Selaginella moellendorffii (Gemmiferous spikemoss) (Kungiselaginella moellendorffii)

Class: Lipid metabolism

Member: Divinyl ether synthase CYP74M1, gene CYP74M1, UniProt D8S724, EC 4.2.1.183
  (13S)-hydroperoxy-(9Z,11E)-octadecadienoate => etheroleate + H2O [RHEA:79275] PMID:26776054
  (13S)-hydroperoxy-(9Z,11E,15Z)-octadecatrienoate => etherolenate + H2O [RHEA:79271] PMID:26776054
  Cofactors: heme
  Evidence for the pathway: experimental (PMID:26776054)
Member: Divinyl ether synthase CYP74M3, gene CYP74M3, UniProt D8QZ31, EC 4.2.1.183
  (13S)-hydroperoxy-(9Z,11E)-octadecadienoate => etheroleate + H2O [RHEA:79275] PMID:26776054
  (13S)-hydroperoxy-(9Z,11E,15Z)-octadecatrienoate => etherolenate + H2O [RHEA:79271] PMID:26776054
  Cofactors: heme
  Evidence for the pathway: experimental (PMID:26776054)
